Methanogenesis from CO(2) in Methanohalophilus mahii (strain ATCC 35705 / DSM 5219 / SLP)

Class: One-carbon metabolism

Sub-pathway: methyl-coenzyme M from 5,10-methylene-5,6,7,8-tetrahydromethanopterin
Step 2 of 2: Tetrahydromethanopterin S-methyltransferase subunit A, gene mtrA (Mmah_1780), UniProt D5E7Y7, EC 7.2.1.4
  5-methyl-5,6,7,8-tetrahydromethanopterin + coenzyme M + 2 Na(+)(in) = 5,6,7,8-tetrahydromethanopterin + methyl-coenzyme M + 2 Na(+)(out) [RHEA:53492]
  Cofactors: 5-hydroxybenzimidazolylcob(I)amide
  Location: Cell membrane; Single-pass membrane protein
  Function: Part of a complex that catalyzes the formation of methyl-coenzyme M and tetrahydromethanopterin from coenzyme M and methyl-tetrahydromethanopterin. This is an energy-conserving, sodium-ion translocating step.
  Evidence for the pathway: by sequence model
